Organism: Mus musculus

Receptors in cell-cell communication lists:
1. Axl (Tyrosine-protein kinase receptor UFO): listed by LIANA mouse consensus

Ligand: Il15ra
Protein name: Interleukin-15 receptor subunit alpha